Beta-catenin independent WNT signaling

Organism: Homo sapiens
Source: Reactome R-HSA-3858494; GO: non-canonical Wnt signaling pathway (GO:0035567)

Humans and mice have 19 identified WNT proteins that were originally classified as either 'canonical' or 'non-canonical' depending upon whether they were able to transform the mouse mammary epithelial cell line C57MG and to induce secondary axis formation in Xenopus (Wong et al, 1994; Du et al, 1995). So-called canonical WNTs, including Wnt1, 3, 3a and 7, initiate signaling pathways that destabilize the destruction complex and allow beta-catenin to accumulate and translocate to the nucleus where it promotes transcription (reviewed in Saito-Diaz et al, 2013). Non-canonical WNTs, including Wnt 2, 4, 5a, 5b, 6, 7b, and Wnt11 activate beta-catenin-independent responses that regulate many aspects of morphogenesis and development, often by impinging on the cytoskeleton (reviewed in van Amerongen, 2012). Two of the main beta-catenin-independent pathways are the Planar Cell Polarity (PCP) pathway, which controls the establishment of polarity in the plane of a field of cells, and the WNT/Ca2+ pathway, which promotes the release of intracellular calcium and regulates numerous downstream effectors (reviewed in Gao, 2012; De, 2011).
PMID: 7739543, 8065359, 23140633, 23256519, 22935904, 21903638

Part of: Signaling by WNT
Contains the pathways:
- Ca2+ pathway
- PCP/CE pathway

Participating genes (sub-pathways included) (134): ADRM1, AGO1, AGO2, AGO3, AGO4, AP2A1, AP2A2, AP2B1, AP2M1, AP2S1, ARRB2, AXIN2, CALM1, CAMK2A, CLTA, CLTB, CLTC, CTNNB1, DAAM1, DVL1, DVL2, DVL3, FZD1, FZD2, FZD3, FZD4, FZD5, FZD6, FZD7, FZD8, GNAO1, GNAT2, GNB1, GNB2, GNB3, GNB4, GNB5, GNG10, GNG11, GNG12, GNG13, GNG2, GNG3, GNG4, GNG5, GNG7, GNG8, GNGT1, GNGT2, ITPR1, ITPR2, ITPR3, KRAS, LEF1, MAP3K7, MIR92B, MOV10, MYC, NFATC1, NLK, PARD6A, PDE6A, PDE6B, PDE6G, PFN1, PLCB1, PLCB2, PLCB3, PPP3CA, PPP3CB, PPP3R1, PRICKLE1, PRKCA, PRKCB, PRKCG, PRKG1, PRKG2, PSMA1, PSMA2, PSMA3, PSMA4, PSMA5, PSMA6, PSMA7, PSMB1, PSMB2, PSMB3, PSMB4, PSMB5, PSMB6, PSMB7, PSMC1, PSMC2, PSMC3, PSMC4, PSMC5, PSMC6, PSMD1, PSMD11, PSMD12, PSMD13, PSMD14, PSMD2, PSMD3, PSMD6, PSMD7, PSMD8, RAC1, RAC2, RAC3, RHOA, ROR1, ROR2, RPS27A, RYK, SCRIB, SEM1, SMURF1, SMURF2, TCF7, TCF7L1, TCF7L2, TNRC6A, TNRC6B, TNRC6C, UBA52, UBB, UBC, VANGL2, WNT1, WNT11, WNT4, WNT5A, WNT5B